# coagulation factor XII (Hageman factor)
KEGG ortholog K01328
Symbol: F12
EC: 3.4.21.38

Pathways:
* Complement and coagulation cascades (map04610)

Diseases:
* Factor XII deficiency (H00941)
* Hereditary angioedema (H01006)

Functional classification:
* KEGG Orthology (KO) > Brite Hierarchies > Protein families: metabolism > Peptidases and inhibitors
* KEGG Orthology (KO) > Brite Hierarchies > Protein families: signaling and cellular processes > Domain-containing proteins not elsewhere classified
* Enzymes > 3. Hydrolases > 3.4  Acting on peptide bonds (peptidases) > 3.4.21  Serine endopeptidases > 3.4.21.38  coagulation factor XIIa
* Peptidases and inhibitors > Serine peptidases > Family S1: chymotrypsin family
* Domain-containing proteins not elsewhere classified > Fibronectin (FN) domain-containing proteins > Fibronectin type I domain-containing proteins

Genes in model organisms:
* Homo sapiens (human): F12
* Mus musculus (house mouse): F12
* Rattus norvegicus (rat): F12

References:
* Que BG and Davie EW. Characterization of a cDNA coding for human factor XII (Hageman factor). Biochemistry 25:1525-8 (1986) PMID:3011063
* MacQuarrie JL et al. Histidine-rich glycoprotein binds factor XIIa with high affinity and inhibits contact-initiated coagulation. Blood 117:4134-41 (2011) doi:10.1182/blood-2010-07-290551
